Enzyme: Kdo2-lipid A phosphotransferase
EC 2.7.4.29
Class: Transferases > Transferring phosphorus-containing groups > Phosphotransferases with a phosphate group as acceptor
Systematic name: ditrans-octacis-undecaprenyl-diphosphate:alpha-D-Kdo-(2->4)-alpha-D-Kdo-(2->6)-lipid-A phosphotransferase
Also called: lipid A undecaprenyl phosphotransferase; LpxT; YeiU

Reaction:
  ditrans-octacis-undecaprenyl diphosphate + alpha-D-Kdo-(2->4)-alpha-D-Kdo-(2->6)-lipid A = ditrans-octacis-undecaprenyl phosphate + alpha-D-Kdo-(2->4)-alpha-D-Kdo-(2->6)-lipid A 1-diphosphate

Reactions in KEGG:
  di-trans,poly-cis-Undecaprenyl diphosphate + KDO2-lipid A <=> di-trans,poly-cis-Undecaprenyl phosphate + KDO2-lipid A 1-diphosphate (R11186)

Substrates:
  ditrans,octacis-undecaprenyl diphosphate; alpha-D-Kdo-(2->4)-alpha-D-Kdo-(2->6)-lipid A

Products:
  ditrans,octacis-undecaprenyl phosphate; alpha-D-Kdo-(2->4)-alpha-D-Kdo-(2->6)-lipid A 1-diphosphate

Pathways:
  Lipopolysaccharide biosynthesis (map00540)

Comment:
  An inner-membrane protein. The activity of the enzyme is regulated by PmrA. In vitro the enzyme can use diacylglycerol 3-diphosphate as the phosphate donor.

Orthologs:
  Kdo2-lipid A phosphotransferase (lpxT, K19803): E. coli lpxT

History:
  EC 2.7.4.29 created 2015

References:
  Touze T et al. Periplasmic phosphorylation of lipid A is linked to the synthesis of undecaprenyl phosphate. Mol Microbiol 67:264-77 (2008) PMID:18047581
  Herrera CM et al. Activation of PmrA inhibits LpxT-dependent phosphorylation of lipid A promoting resistance to antimicrobial peptides. Mol Microbiol 76:1444-60 (2010) PMID:20384697
